Kinetic measurements of one enzymatic reaction
Bacteroides fragilis: beta-lactamase (EC 3.5.2.6), ccrA (P25910). Source: Biochemical characterization of the metallo-beta-lactamase CcrA from Bacteroides fragilis TAL3636 (PMID 1510410).
  forward direction; rate law Michaelis-Menten; recombinant; pH 7.2, 25 °C; kcat 76 s^-1, Km(Cefoperazone) 2.6e-05 M
Haemophilus ducreyi: beta-lactamase (EC 3.5.2.6). Source: Purification and characterization of a beta-lactamase from Haemophilus ducreyi in Escherichia coli (PMID 11570857).
  forward direction; rate law Michaelis-Menten; recombinant; pH 7, 37 °C; kcat/Km(Cefoperazone) 1.4e+06 M^-1 s^-1, kcat 200 s^-1, Km(Cefoperazone) 0.00014 M
Serratia fonticola: beta-lactamase (EC 3.5.2.6), P80545. Source: Characterization and amino acid sequence analysis of a new oxyimino cephalosporin-hydrolyzing class A beta-lactamase from Serratia fonticola CUV (PMID 9300809).
  forward direction; rate law Michaelis-Menten; recombinant; pH 7, 37 °C; kcat 70 s^-1, Km(Cefoperazone) 1e-05 M, kcat/Km(Cefoperazone) 7e+06 M^-1 s^-1
Serratia marcescens: beta-lactamase (EC 3.5.2.6), P52699. Source: Molecular characterization of an enterobacterial metallo beta-lactamase found in a clinical isolate of Serratia marcescens that shows imipenem resistance (PMID 8141584).
  forward direction; cofactor Zn2+; rate law Michaelis-Menten; recombinant; pH 7, 30 °C; concentration(Zn2+) 0.0001 M, Km(Cefoperazone) 2.13e-06 M

Reaction: H2O + Cefoperazone <-> Substituted beta-amino acid (SABIO-RK)